One subsystem of Recon3D, a genome-scale metabolic model of Homo sapiens, version 3.01: 208 reactions and 36 genes (part 1 of 2).

1. 5-Glutamyl-10Fthf Transport, Lysosomal
   10-Formyltetrahydrofolate-[Glu](5) [cytosol] → 10-Formyltetrahydrofolate-[Glu](5) [lysosome]
   Evidence: PMID 11375437
   Note: carrier-mediated transport - but which and how is unknown IT

2. 6-Glutamyl-10Fthf Transport, Lysosomal
   10-Formyltetrahydrofolate-[Glu](6) [cytosol] → 10-Formyltetrahydrofolate-[Glu](6) [lysosome]
   Evidence: PMID 11375437
   Note: carrier-mediated transport - but which and how is unknown IT

3. 7-Glutamyl-10Fthf Transport, Lysosomal
   10-Formyltetrahydrofolate-[Glu](7) [cytosol] → 10-Formyltetrahydrofolate-[Glu](7) [lysosome]
   Evidence: PMID 11375437
   Note: carrier-mediated transport - but which and how is unknown IT

4. 10-Formyltetrahydrofolate Lysosomal Transport via Diffusion
   10-Formyltetrahydrofolate [cytosol] ⇌ 10-Formyltetrahydrofolate [lysosome]
   Evidence: PMID 11375437

5. 5-Glutamyl-Dhf Transport, Lysosomal
   Pentaglutamyl Folate (Dhf) [cytosol] → Pentaglutamyl Folate (Dhf) [lysosome]
   Evidence: PMID 11375437
   Note: carrier-mediated transport - but which and how is unknown IT

6. 5-Glutamyl-Thf Transport, Lysosomal
   Pentaglutamyl Folate (Thf) [cytosol] → Pentaglutamyl Folate (Thf) [lysosome]
   Evidence: PMID 11375437
   Note: carrier-mediated transport - but which and how is unknown IT

7. 6-Glutamyl-Dhf Transport, Lysosomal
   Hexaglutamyl Folate (Dhf) [cytosol] → Hexaglutamyl Folate (Dhf) [lysosome]
   Evidence: PMID 11375437
   Note: carrier-mediated transport - but which and how is unknown IT

8. 6-Glutamyl-Thf Transport, Lysosomal
   Hexaglutamyl Folate (Thf) [cytosol] → Hexaglutamyl Folate (Thf) [lysosome]
   Evidence: PMID 11375437
   Note: carrier-mediated transport - but which and how is unknown IT

9. 7-Glutamyl-Dhf Transport, Lysosomal
   Heptaglutamyl Folate (Dhf) [cytosol] → Heptaglutamyl Folate (Dhf) [lysosome]
   Evidence: PMID 11375437
   Note: carrier-mediated transport - but which and how is unknown IT

10. 7-Glutamyl-Thf Transport, Lysosomal
   Heptaglutamyl Folate (Thf) [cytosol] → Heptaglutamyl Folate (Thf) [lysosome]
   Evidence: PMID 11375437
   Note: carrier-mediated transport - but which and how is unknown IT

11. 4-Aminobutyrate Reversible Transport in via Proton Symport, Lysosomal
   Proton [lysosome] + 4-Aminobutanoate [lysosome] ⇌ Proton [cytosol] + 4-Aminobutanoate [cytosol]
   Genes: SLC36A1
   Evidence: PMID 11390972, 11959859

12. Acgagbside Hs Intracellular Transport
   Alpha-GalNac-Globoside [cytosol] ⇌ Alpha-GalNac-Globoside [lysosome]
   Evidence: PMID 15907394
   Note: unknown mechanism for transport - however must get to other intracellular compartments (e.g. lysosome for degradation) NJ

13. N-Acetyl-Galactosamine Lysosomal Efflux
   N-Acetyl-D-Galactosamine [lysosome] → N-Acetyl-D-Galactosamine [cytosol]
   Evidence: PMID 2784441, 3753439

14. N-Acetyl-Glucosamine Lysosomal Efflux
   N-Acetyl-D-Glucosamine [lysosome] → N-Acetyl-D-Glucosamine [cytosol]
   Evidence: PMID 2784441, 3753439

15. Acgbgbside Hs Intracellular Transport
   Beta-GalNac-Globoside [cytosol] ⇌ Beta-GalNac-Globoside [lysosome]
   Evidence: PMID 15907394
   Note: unknown mechanism for transport - however must get to other intracellular compartments (e.g. lysosome for degradation) NJ

16. N-Acetylneuraminate Transport into Lysososme
   Proton [cytosol] + N-Acetylneuraminate [cytosol] ⇌ Proton [lysosome] + N-Acetylneuraminate [lysosome]
   Genes: SLC17A5
   Evidence: PMID 10581036, 2768261, 2768266
   Note: H symport into lysososome. See PMID: 2768261 and PMID: 10581036 ( for human evidence). Sialic acid storage disorders (due to transporter mutations) require import and export e.g. PMID: 2768266 NJ

17. Adenine Faciliated Transport from Lysosome
   Adenine [lysosome] ⇌ Adenine [cytosol]
   Genes: SLC29A3
   Evidence: PMID 12838422, 15701636, 2925670

18. Adenosine Faciliated Transport from Lysosome
   Adenosine [lysosome] ⇌ Adenosine [cytosol]
   Genes: SLC29A3
   Evidence: PMID 12838422, 15701636, 2925670

19. L-Alanine Reversible Transport via Proton Symport, Lysosomal
   Proton [lysosome] + L-Alanine [lysosome] ⇌ Proton [cytosol] + L-Alanine [cytosol]
   Genes: SLC36A1
   Evidence: PMID 11390972, 11959859

20. V-Type ATPase, H+ Transporting, Lysosomal, EC 3.6.3.14
   Water [cytosol] + Adenosine Triphosphate [cytosol] → Adenosine Diphosphate [cytosol] + Orthophosphate [cytosol] + Proton [lysosome]
   Genes: ((ATP6V0A4 and ATP6V0B and ATP6V0C and ATP6V0E1 and ATP6V0D2) or (ATP6V0A4 and ATP6V0B and ATP6V0C and ATP6V0E1 and ATP6V0D1) or (ATP6V0B and ATP6V0C and ATP6V0E1 and ATP6V0A1 and ATP6V0D2) or (ATP6V0B and ATP6V0C and ATP6V0E1 and ATP6V0A1 and ATP6V0D1) or (ATP6V0B and ATP6V0C and ATP6V0E1 and ATP6V0A4 and ATP6V0D2) or (ATP6V0B and ATP6V0C and ATP6V0E1 and TCIRG1 and ATP6V0D1) or (ATP6V0B and ATP6V0C and ATP6V0E1 and ATP6V0D2 and ATP6V0A4) or (ATP6V0B and ATP6V0C and ATP6V0E1 and ATP6V0D1 and ATP6V0A2) or (ATP6V0B and ATP6V0C and ATP6V0E1 and TCIRG1 and ATP6V0D2) or (ATP6V0B and ATP6V0C and ATP6V0E1 and ATP6V0A4 and ATP6V0D1) or (ATP6V0B and ATP6V0C and ATP6V0E1 and ATP6V0D2 and ATP6V0A2) or (ATP6V0B and ATP6V0C and ATP6V0E1 and ATP6V0D1 and ATP6V0A4) or (ATP6V0B and ATP6V0C and ATP6V0E1 and TCIRG1 and ATP6V0D2) or (ATP6V0B and ATP6V0C and ATP6V0E1 and TCIRG1 and ATP6V0D1)) and ((ATP6V1D and ATP6V1F and ATP6V1E1 and ATP6V1C2 and ATP6V1A and ATP6V1H and ATP6V1G1 and ATP6V1B2) or (ATP6V1D and ATP6V1F and ATP6V1G3 and ATP6V1C2 and ATP6V1B1 and ATP6V1E2 and ATP6V1H and ATP6V1A) or (ATP6V1D and ATP6V1H and ATP6V1F and ATP6V1G2 and ATP6V1E2 and ATP6V1A and ATP6V1B2 and ATP6V1C1) or (ATP6V1D and ATP6V1F and ATP6V1C2 and ATP6V1G2 and ATP6V1A and ATP6V1E2 and ATP6V1H and ATP6V1B2) or (ATP6V1D and ATP6V1F and ATP6V1G2 and ATP6V1H and ATP6V1E1 and ATP6V1C1 and ATP6V1A and ATP6V1B2) or (ATP6V1D and ATP6V1H and ATP6V1F and ATP6V1G2 and ATP6V1E1 and ATP6V1A and ATP6V1C1 and ATP6V1B2) or (ATP6V1D and ATP6V1H and ATP6V1F and ATP6V1G3 and ATP6V1E1 and ATP6V1B1 and ATP6V1A and ATP6V1C1) or (ATP6V1D and ATP6V1F and ATP6V1C2 and ATP6V1E2 and ATP6V1G3 and ATP6V1H and ATP6V1A and ATP6V1B2) or (ATP6V1D and ATP6V1F and ATP6V1G3 and ATP6V1E1 and ATP6V1B1 and ATP6V1A and ATP6V1H and ATP6V1C1) or (ATP6V1D and ATP6V1F and ATP6V1H and ATP6V1E1 and ATP6V1C2 and ATP6V1G2 and ATP6V1B1 and ATP6V1A) or (ATP6V1D and ATP6V1F and ATP6V1G2 and ATP6V1C1 and ATP6V1A and ATP6V1E2 and ATP6V1H and ATP6V1B2) or (ATP6V1D and ATP6V1H and ATP6V1F and ATP6V1A and ATP6V1E2 and ATP6V1G1 and ATP6V1C1 and ATP6V1B2) or (ATP6V1D and ATP6V1H and ATP6V1F and ATP6V1G2 and ATP6V1C2 and ATP6V1B1 and ATP6V1E2 and ATP6V1A) or (ATP6V1D and ATP6V1F and ATP6V1G2 and ATP6V1B1 and ATP6V1E1 and ATP6V1C1 and ATP6V1A and ATP6V1H) or (ATP6V1D and ATP6V1F and ATP6V1E2 and ATP6V1G3 and ATP6V1H and ATP6V1A and ATP6V1B2 and ATP6V1C1) or (ATP6V1D and ATP6V1H and ATP6V1F and ATP6V1G2 and ATP6V1E2 and ATP6V1C1 and ATP6V1A and ATP6V1B2) or (ATP6V1D and ATP6V1F and ATP6V1H and ATP6V1E1 and ATP6V1B1 and ATP6V1A and ATP6V1G3 and ATP6V1C1) or (ATP6V1D and ATP6V1H and ATP6V1F and ATP6V1G2 and ATP6V1E1 and ATP6V1C1 and ATP6V1B1 and ATP6V1A) or (ATP6V1D and ATP6V1F and ATP6V1E1 and ATP6V1A and ATP6V1H and ATP6V1G3 and ATP6V1C1 and ATP6V1B2) or (ATP6V1D and ATP6V1H and ATP6V1F and ATP6V1G2 and ATP6V1B1 and ATP6V1E2 and ATP6V1C1 and ATP6V1A) or (ATP6V1D and ATP6V1F and ATP6V1G2 and ATP6V1E2 and ATP6V1H and ATP6V1A and ATP6V1B2 and ATP6V1C1) or (ATP6V1D and ATP6V1H and ATP6V1F and ATP6V1B1 and ATP6V1A and ATP6V1E2 and ATP6V1G1 and ATP6V1C1) or (ATP6V1D and ATP6V1H and ATP6V1F and ATP6V1G2 and ATP6V1B1 and ATP6V1E2 and ATP6V1C1 and ATP6V1A) or (ATP6V1D and ATP6V1F and ATP6V1G3 and ATP6V1C2 and ATP6V1B1 and ATP6V1A and ATP6V1E2 and ATP6V1H) or (ATP6V1D and ATP6V1F and ATP6V1C2 and ATP6V1B1 and ATP6V1E2 and ATP6V1G3 and ATP6V1H and ATP6V1A) or (ATP6V1D and ATP6V1F and ATP6V1G2 and ATP6V1B1 and ATP6V1H and ATP6V1E1 and ATP6V1A and ATP6V1C1) or (ATP6V1D and ATP6V1H and ATP6V1F and ATP6V1G3 and ATP6V1E1 and ATP6V1C1 and ATP6V1A and ATP6V1B2) or (ATP6V1D and ATP6V1H and ATP6V1F and ATP6V1G3 and ATP6V1E2 and ATP6V1A and ATP6V1B2 and ATP6V1C1) or (ATP6V1D and ATP6V1F and ATP6V1G3 and ATP6V1E1 and ATP6V1A and ATP6V1H and ATP6V1C1 and ATP6V1B2) or (ATP6V1D and ATP6V1H and ATP6V1F and ATP6V1B1 and ATP6V1E2 and ATP6V1G3 and ATP6V1C1 and ATP6V1A) or (ATP6V1D and ATP6V1F and ATP6V1E2 and ATP6V1G3 and ATP6V1H and ATP6V1C1 and ATP6V1A and ATP6V1B2) or (ATP6V1D and ATP6V1F and ATP6V1C2 and ATP6V1G2 and ATP6V1B1 and ATP6V1E2 and ATP6V1H and ATP6V1A) or (ATP6V1D and ATP6V1H and ATP6V1F and ATP6V1G3 and ATP6V1E1 and ATP6V1C2 and ATP6V1A and ATP6V1B2) or (ATP6V1D and ATP6V1H and ATP6V1F and ATP6V1C2 and ATP6V1A and ATP6V1E2 and ATP6V1G1 and ATP6V1B2) or (ATP6V1D and ATP6V1F and ATP6V1C1 and ATP6V1G2 and ATP6V1A and ATP6V1E2 and ATP6V1H and ATP6V1B2) or (ATP6V1D and ATP6V1F and ATP6V1G3 and ATP6V1B1 and ATP6V1E2 and ATP6V1H and ATP6V1C1 and ATP6V1A) or (ATP6V1D and ATP6V1H and ATP6V1F and ATP6V1E1 and ATP6V1G2 and ATP6V1B1 and ATP6V1A and ATP6V1C1) or (ATP6V1D and ATP6V1F and ATP6V1H and ATP6V1G3 and ATP6V1E1 and ATP6V1C2 and ATP6V1A and ATP6V1B2) or (ATP6V1D and ATP6V1H and ATP6V1F and ATP6V1E1 and ATP6V1C1 and ATP6V1A and ATP6V1G3 and ATP6V1B2) or (ATP6V1D and ATP6V1H and ATP6V1F and ATP6V1G2 and ATP6V1E2 and ATP6V1C1 and ATP6V1A and ATP6V1B2) or (ATP6V1D and ATP6V1F and ATP6V1G2 and ATP6V1H and ATP6V1E1 and ATP6V1A and ATP6V1B2 and ATP6V1C1) or (ATP6V1D and ATP6V1F and ATP6V1G2 and ATP6V1E1 and ATP6V1C1 and ATP6V1A and ATP6V1H and ATP6V1B2) or (ATP6V1D and ATP6V1F and ATP6V1G2 and ATP6V1E2 and ATP6V1H and ATP6V1A and ATP6V1B2 and ATP6V1C1) or (ATP6V1D and ATP6V1F and ATP6V1G3 and ATP6V1E1 and ATP6V1C1 and ATP6V1A and ATP6V1H and ATP6V1B2) or (ATP6V1D and ATP6V1F and ATP6V1G3 and ATP6V1E2 and ATP6V1H and ATP6V1C1 and ATP6V1A and ATP6V1B2) or (ATP6V1D and ATP6V1F and ATP6V1E1 and ATP6V1C1 and ATP6V1A and ATP6V1H and ATP6V1G1 and ATP6V1B2) or (ATP6V1D and ATP6V1F and ATP6V1G2 and ATP6V1B1 and ATP6V1H and ATP6V1E1 and ATP6V1C1 and ATP6V1A) or (ATP6V1D and ATP6V1F and ATP6V1E1 and ATP6V1C2 and ATP6V1A and ATP6V1H and ATP6V1G3 and ATP6V1B2) or (ATP6V1D and ATP6V1H and ATP6V1F and ATP6V1E1 and ATP6V1C2 and ATP6V1A and ATP6V1G1 and ATP6V1B2) or (ATP6V1D and ATP6V1F and ATP6V1G3 and ATP6V1B1 and ATP6V1E2 and ATP6V1H and ATP6V1A and ATP6V1C1) or (ATP6V1D and ATP6V1F and ATP6V1H and ATP6V1G3 and ATP6V1E1 and ATP6V1B1 and ATP6V1A and ATP6V1C1) or (ATP6V1D and ATP6V1F and ATP6V1H and ATP6V1E1 and ATP6V1A and ATP6V1G3 and ATP6V1C1 and ATP6V1B2) or (ATP6V1D and ATP6V1F and ATP6V1A and ATP6V1E2 and ATP6V1H and ATP6V1G1 and ATP6V1C1 and ATP6V1B2) or (ATP6V1D and ATP6V1F and ATP6V1G2 and ATP6V1B1 and ATP6V1E2 and ATP6V1H and ATP6V1C1 and ATP6V1A) or (ATP6V1D and ATP6V1F and ATP6V1H and ATP6V1G3 and ATP6V1E1 and ATP6V1C1 and ATP6V1B1 and ATP6V1A) or (ATP6V1D and ATP6V1H and ATP6V1F and ATP6V1E1 and ATP6V1C2 and ATP6V1G2 and ATP6V1A and ATP6V1B2) or (ATP6V1D and ATP6V1F and ATP6V1G2 and ATP6V1B1 and ATP6V1H and ATP6V1E1 and ATP6V1A and ATP6V1C1) or (ATP6V1D and ATP6V1F and ATP6V1C2 and ATP6V1A and ATP6V1E2 and ATP6V1H and ATP6V1G1 and ATP6V1B2) or (ATP6V1D and ATP6V1H and ATP6V1F and ATP6V1E1 and ATP6V1C1 and ATP6V1A and ATP6V1G1 and ATP6V1B2) or (ATP6V1D and ATP6V1H and ATP6V1F and ATP6V1B1 and ATP6V1G3 and ATP6V1E1 and ATP6V1C1 and ATP6V1A) or (ATP6V1D and ATP6V1H and ATP6V1F and ATP6V1C1 and ATP6V1B1 and ATP6V1A and ATP6V1E2 and ATP6V1G1) or (ATP6V1D and ATP6V1F and ATP6V1E1 and ATP6V1C2 and ATP6V1B1 and ATP6V1A and ATP6V1H and ATP6V1G3) or (ATP6V1D and ATP6V1H and ATP6V1F and ATP6V1G2 and ATP6V1B1 and ATP6V1E2 and ATP6V1A and ATP6V1C1) or (ATP6V1D and ATP6V1H and ATP6V1F and ATP6V1C2 and ATP6V1B1 and ATP6V1A and ATP6V1E2 and ATP6V1G1) or (ATP6V1D and ATP6V1F and ATP6V1H and ATP6V1E1 and ATP6V1C2 and ATP6V1A and ATP6V1G3 and ATP6V1B2) or (ATP6V1D and ATP6V1F and ATP6V1C2 and ATP6V1A and ATP6V1E2 and ATP6V1H and ATP6V1G3 and ATP6V1B2) or (ATP6V1D and ATP6V1F and ATP6V1G2 and ATP6V1H and ATP6V1E1 and ATP6V1A and ATP6V1B2 and ATP6V1C1) or (ATP6V1D and ATP6V1F and ATP6V1G2 and ATP6V1H and ATP6V1E1 and ATP6V1C2 and ATP6V1A and ATP6V1B2) or (ATP6V1D and ATP6V1F and ATP6V1G3 and ATP6V1C2 and ATP6V1A and ATP6V1E2 and ATP6V1H and ATP6V1B2) or (ATP6V1D and ATP6V1F and ATP6V1E1 and ATP6V1C1 and ATP6V1A and ATP6V1H and ATP6V1G3 and ATP6V1B2) or (ATP6V1D and ATP6V1H and ATP6V1F and ATP6V1G3 and ATP6V1B1 and ATP6V1E2 and ATP6V1C1 and ATP6V1A) or (ATP6V1D and ATP6V1F and ATP6V1H and ATP6V1C2 and ATP6V1B1 and ATP6V1A and ATP6V1E2 and ATP6V1G1) or (ATP6V1D and ATP6V1H and ATP6V1F and ATP6V1E2 and ATP6V1G3 and ATP6V1A and ATP6V1B2 and ATP6V1C1) or (ATP6V1D and ATP6V1H and ATP6V1F and ATP6V1C2 and ATP6V1E2 and ATP6V1G3 and ATP6V1A and ATP6V1B2) or (ATP6V1D and ATP6V1F and ATP6V1B1 and ATP6V1G1 and ATP6V1H and ATP6V1E1 and ATP6V1C1 and ATP6V1A) or (ATP6V1D and ATP6V1H and ATP6V1F and ATP6V1E1 and ATP6V1C1 and ATP6V1B1 and ATP6V1A and ATP6V1G1) or (ATP6V1D and ATP6V1F and ATP6V1G2 and ATP6V1B1 and ATP6V1A and ATP6V1E2 and ATP6V1H and ATP6V1C1) or (ATP6V1D and ATP6V1F and ATP6V1H and ATP6V1G3 and ATP6V1E1 and ATP6V1C2 and ATP6V1B1 and ATP6V1A) or (ATP6V1D and ATP6V1F and ATP6V1B1 and ATP6V1G1 and ATP6V1H and ATP6V1E1 and ATP6V1A and ATP6V1C1) or (ATP6V1D and ATP6V1F and ATP6V1G1 and ATP6V1H and ATP6V1E1 and ATP6V1A and ATP6V1B2 and ATP6V1C1) or (ATP6V1D and ATP6V1F and ATP6V1E1 and ATP6V1C2 and ATP6V1B1 and ATP6V1A and ATP6V1H and ATP6V1G1) or (ATP6V1D and ATP6V1H and ATP6V1F and ATP6V1G2 and ATP6V1C2 and ATP6V1E2 and ATP6V1A and ATP6V1B2) or (ATP6V1D and ATP6V1F and ATP6V1E1 and ATP6V1C2 and ATP6V1G2 and ATP6V1B1 and ATP6V1A and ATP6V1H) or (ATP6V1D and ATP6V1F and ATP6V1B1 and ATP6V1E2 and ATP6V1G3 and ATP6V1H and ATP6V1A and ATP6V1C1) or (ATP6V1D and ATP6V1F and ATP6V1B1 and ATP6V1G3 and ATP6V1E1 and ATP6V1C1 and ATP6V1A and ATP6V1H) or (ATP6V1D and ATP6V1H and ATP6V1F and ATP6V1G3 and ATP6V1C2 and ATP6V1B1 and ATP6V1E2 and ATP6V1A) or (ATP6V1D and ATP6V1H and ATP6V1F and ATP6V1E1 and ATP6V1B1 and ATP6V1A and ATP6V1G3 and ATP6V1C1) or (ATP6V1D and ATP6V1H and ATP6V1F and ATP6V1G3 and ATP6V1E2 and ATP6V1C1 and ATP6V1A and ATP6V1B2) or (ATP6V1D and ATP6V1F and ATP6V1E1 and ATP6V1B1 and ATP6V1A and ATP6V1H and ATP6V1G1 and ATP6V1C1) or (ATP6V1D and ATP6V1F and ATP6V1G2 and ATP6V1C2 and ATP6V1B1 and ATP6V1E2 and ATP6V1H and ATP6V1A) or (ATP6V1D and ATP6V1F and ATP6V1H and ATP6V1E1 and ATP6V1C1 and ATP6V1A and ATP6V1G3 and ATP6V1B2) or (ATP6V1D and ATP6V1F and ATP6V1C2 and ATP6V1G2 and ATP6V1E2 and ATP6V1H and ATP6V1A and ATP6V1B2) or (ATP6V1D and ATP6V1F and ATP6V1G2 and ATP6V1B1 and ATP6V1E2 and ATP6V1H and ATP6V1A and ATP6V1C1) or (ATP6V1D and ATP6V1H and ATP6V1F and ATP6V1E1 and ATP6V1A and ATP6V1G1 and ATP6V1C1 and ATP6V1B2) or (ATP6V1D and ATP6V1F and ATP6V1G2 and ATP6V1B1 and ATP6V1A and ATP6V1E2 and ATP6V1H and ATP6V1C1) or (ATP6V1D and ATP6V1F and ATP6V1G2 and ATP6V1B1 and ATP6V1H and ATP6V1E1 and ATP6V1C1 and ATP6V1A) or (ATP6V1D and ATP6V1H and ATP6V1F and ATP6V1G2 and ATP6V1E1 and ATP6V1C1 and ATP6V1A and ATP6V1B2) or (ATP6V1D and ATP6V1F and ATP6V1G2 and ATP6V1H and ATP6V1E1 and ATP6V1C1 and ATP6V1A and ATP6V1B2) or (ATP6V1D and ATP6V1F and ATP6V1G3 and ATP6V1C1 and ATP6V1A and ATP6V1E2 and ATP6V1H and ATP6V1B2) or (ATP6V1D and ATP6V1H and ATP6V1F and ATP6V1G3 and ATP6V1E1 and ATP6V1A and ATP6V1C1 and ATP6V1B2) or (ATP6V1D and ATP6V1F and ATP6V1G2 and ATP6V1C2 and ATP6V1A and ATP6V1E2 and ATP6V1H and ATP6V1B2) or (ATP6V1D and ATP6V1F and ATP6V1G3 and ATP6V1E2 and ATP6V1H and ATP6V1A and ATP6V1B2 and ATP6V1C1) or (ATP6V1D and ATP6V1F and ATP6V1G2 and ATP6V1E1 and ATP6V1A and ATP6V1H and ATP6V1B2 and ATP6V1C1) or (ATP6V1D and ATP6V1F and ATP6V1G2 and ATP6V1B1 and ATP6V1E1 and ATP6V1A and ATP6V1H and ATP6V1C1) or (ATP6V1D and ATP6V1F and ATP6V1H and ATP6V1C2 and ATP6V1A and ATP6V1E2 and ATP6V1G1 and ATP6V1B2) or (ATP6V1D and ATP6V1F and ATP6V1G3 and ATP6V1C1 and ATP6V1B1 and ATP6V1A and ATP6V1E2 and ATP6V1H) or (ATP6V1D and ATP6V1H and ATP6V1F and ATP6V1G2 and ATP6V1B1 and ATP6V1E2 and ATP6V1A and ATP6V1C1) or (ATP6V1D and ATP6V1F and ATP6V1G3 and ATP6V1A and ATP6V1E2 and ATP6V1H and ATP6V1C1 and ATP6V1B2) or (ATP6V1D and ATP6V1F and ATP6V1G3 and ATP6V1E1 and ATP6V1C1 and ATP6V1B1 and ATP6V1A and ATP6V1H) or (ATP6V1D and ATP6V1H and ATP6V1F and ATP6V1G3 and ATP6V1E1 and ATP6V1C2 and ATP6V1B1 and ATP6V1A) or (ATP6V1D and ATP6V1F and ATP6V1H and ATP6V1G3 and ATP6V1E1 and ATP6V1A and ATP6V1C1 and ATP6V1B2) or (ATP6V1D and ATP6V1H and ATP6V1F and ATP6V1G2 and ATP6V1E2 and ATP6V1A and ATP6V1B2 and ATP6V1C1) or (ATP6V1D and ATP6V1F and ATP6V1H and ATP6V1B1 and ATP6V1A and ATP6V1E2 and ATP6V1G1 and ATP6V1C1) or (ATP6V1D and ATP6V1F and ATP6V1H and ATP6V1G3 and ATP6V1E1 and ATP6V1C1 and ATP6V1A and ATP6V1B2) or (ATP6V1D and ATP6V1F and ATP6V1E1 and ATP6V1C2 and ATP6V1G2 and ATP6V1A and ATP6V1H and ATP6V1B2) or (ATP6V1D and ATP6V1F and ATP6V1C1 and ATP6V1G2 and ATP6V1B1 and ATP6V1A and ATP6V1E2 and ATP6V1H) or (ATP6V1D and ATP6V1H and ATP6V1F and ATP6V1G3 and ATP6V1C2 and ATP6V1E2 and ATP6V1A and ATP6V1B2) or (ATP6V1D and ATP6V1F and ATP6V1H and ATP6V1E1 and ATP6V1C2 and ATP6V1B1 and ATP6V1A and ATP6V1G3) or (ATP6V1D and ATP6V1H and ATP6V1F and ATP6V1E1 and ATP6V1C2 and ATP6V1B1 and ATP6V1A and ATP6V1G1) or (ATP6V1D and ATP6V1F and ATP6V1C1 and ATP6V1A and ATP6V1E2 and ATP6V1H and ATP6V1G3 and ATP6V1B2) or (ATP6V1D and ATP6V1F and ATP6V1E1 and ATP6V1A and ATP6V1H and ATP6V1G1 and ATP6V1C1 and ATP6V1B2) or (ATP6V1D and ATP6V1H and ATP6V1F and ATP6V1G2 and ATP6V1E1 and ATP6V1B1 and ATP6V1A and ATP6V1C1) or (ATP6V1D and ATP6V1F and ATP6V1G2 and ATP6V1H and ATP6V1E1 and ATP6V1C2 and ATP6V1B1 and ATP6V1A) or (ATP6V1D and ATP6V1F and ATP6V1C1 and ATP6V1A and ATP6V1E2 and ATP6V1H and ATP6V1G1 and ATP6V1B2) or (ATP6V1D and ATP6V1F and ATP6V1B1 and ATP6V1A and ATP6V1E2 and ATP6V1H and ATP6V1G1 and ATP6V1C1) or (ATP6V1D and ATP6V1F and ATP6V1G2 and ATP6V1E2 and ATP6V1H and ATP6V1C1 and ATP6V1A and ATP6V1B2) or (ATP6V1D and ATP6V1H and ATP6V1F and ATP6V1E1 and ATP6V1C2 and ATP6V1G2 and ATP6V1B1 and ATP6V1A) or (ATP6V1D and ATP6V1H and ATP6V1F and ATP6V1E2 and ATP6V1G3 and ATP6V1C1 and ATP6V1A and ATP6V1B2) or (ATP6V1D and ATP6V1F and ATP6V1E1 and ATP6V1B1 and ATP6V1A and ATP6V1H and ATP6V1G3 and ATP6V1C1) or (ATP6V1D and ATP6V1H and ATP6V1F and ATP6V1C1 and ATP6V1A and ATP6V1E2 and ATP6V1G1 and ATP6V1B2) or (ATP6V1D and ATP6V1F and ATP6V1G2 and ATP6V1E1 and ATP6V1C1 and ATP6V1A and ATP6V1H and ATP6V1B2) or (ATP6V1D and ATP6V1F and ATP6V1G1 and ATP6V1H and ATP6V1E1 and ATP6V1C1 and ATP6V1A and ATP6V1B2) or (ATP6V1D and ATP6V1H and ATP6V1F and ATP6V1E1 and ATP6V1C1 and ATP6V1G2 and ATP6V1B1 and ATP6V1A) or (ATP6V1D and ATP6V1F and ATP6V1G3 and ATP6V1B1 and ATP6V1A and ATP6V1E2 and ATP6V1H and ATP6V1C1) or (ATP6V1D and ATP6V1F and ATP6V1G3 and ATP6V1E1 and ATP6V1C2 and ATP6V1A and ATP6V1H and ATP6V1B2) or (ATP6V1D and ATP6V1F and ATP6V1G2 and ATP6V1A and ATP6V1E2 and ATP6V1H and ATP6V1C1 and ATP6V1B2) or (ATP6V1D and ATP6V1F and ATP6V1G2 and ATP6V1C2 and ATP6V1E2 and ATP6V1H and ATP6V1A and ATP6V1B2) or (ATP6V1D and ATP6V1F and ATP6V1H and ATP6V1C1 and ATP6V1B1 and ATP6V1A and ATP6V1E2 and ATP6V1G1) or (ATP6V1D and ATP6V1H and ATP6V1F and ATP6V1E1 and ATP6V1C2 and ATP6V1A and ATP6V1G3 and ATP6V1B2) or (ATP6V1D and ATP6V1H and ATP6V1F and ATP6V1C2 and ATP6V1G2 and ATP6V1B1 and ATP6V1E2 and ATP6V1A) or (ATP6V1D and ATP6V1F and ATP6V1G2 and ATP6V1E1 and ATP6V1A and ATP6V1H and ATP6V1B2 and ATP6V1C1) or (ATP6V1D and ATP6V1F and ATP6V1G2 and ATP6V1C2 and ATP6V1B1 and ATP6V1A and ATP6V1E2 and ATP6V1H) or (ATP6V1D and ATP6V1F and ATP6V1H and ATP6V1E1 and ATP6V1C2 and ATP6V1A and ATP6V1G1 and ATP6V1B2) or (ATP6V1D and ATP6V1F and ATP6V1C2 and ATP6V1G2 and ATP6V1B1 and ATP6V1A and ATP6V1E2 and ATP6V1H) or (ATP6V1D and ATP6V1H and ATP6V1F and ATP6V1C2 and ATP6V1G2 and ATP6V1E2 and ATP6V1A and ATP6V1B2) or (ATP6V1D and ATP6V1F and ATP6V1B1 and ATP6V1E2 and ATP6V1G3 and ATP6V1H and ATP6V1C1 and ATP6V1A) or (ATP6V1D and ATP6V1F and ATP6V1H and ATP6V1E1 and ATP6V1C2 and ATP6V1G2 and ATP6V1A and ATP6V1B2) or (ATP6V1D and ATP6V1F and ATP6V1G2 and ATP6V1E1 and ATP6V1C2 and ATP6V1B1 and ATP6V1A and ATP6V1H) or (ATP6V1D and ATP6V1H and ATP6V1F and ATP6V1E1 and ATP6V1C1 and ATP6V1G2 and ATP6V1A and ATP6V1B2) or (ATP6V1D and ATP6V1F and ATP6V1H and ATP6V1A and ATP6V1E2 and ATP6V1G1 and ATP6V1C1 and ATP6V1B2) or (ATP6V1D and ATP6V1F and ATP6V1G2 and ATP6V1E2 and ATP6V1H and ATP6V1C1 and ATP6V1A and ATP6V1B2) or (ATP6V1D and ATP6V1F and ATP6V1G2 and ATP6V1B1 and ATP6V1E2 and ATP6V1H and ATP6V1A and ATP6V1C1) or (ATP6V1D and ATP6V1F and ATP6V1G2 and ATP6V1B1 and ATP6V1E2 and ATP6V1H and ATP6V1C1 and ATP6V1A) or (ATP6V1D and ATP6V1F and ATP6V1C1 and ATP6V1B1 and ATP6V1A and ATP6V1E2 and ATP6V1H and ATP6V1G3) or (ATP6V1D and ATP6V1F and ATP6V1G2 and ATP6V1E1 and ATP6V1C2 and ATP6V1A and ATP6V1H and ATP6V1B2) or (ATP6V1D and ATP6V1F and ATP6V1H and ATP6V1C1 and ATP6V1A and ATP6V1E2 and ATP6V1G1 and ATP6V1B2) or (ATP6V1D and ATP6V1F and ATP6V1G3 and ATP6V1C2 and ATP6V1E2 and ATP6V1H and ATP6V1A and ATP6V1B2) or (ATP6V1D and ATP6V1F and ATP6V1C1 and ATP6V1B1 and ATP6V1A and ATP6V1E2 and ATP6V1H and ATP6V1G1) or (ATP6V1D and ATP6V1F and ATP6V1E1 and ATP6V1C1 and ATP6V1B1 and ATP6V1A and ATP6V1H and ATP6V1G1) or (ATP6V1D and ATP6V1H and ATP6V1F and ATP6V1G2 and ATP6V1E1 and ATP6V1C2 and ATP6V1B1 and ATP6V1A) or (ATP6V1D and ATP6V1F and ATP6V1C2 and ATP6V1B1 and ATP6V1A and ATP6V1E2 and ATP6V1H and ATP6V1G1) or (ATP6V1D and ATP6V1F and ATP6V1G3 and ATP6V1E1 and ATP6V1C2 and ATP6V1B1 and ATP6V1A and ATP6V1H) or (ATP6V1D and ATP6V1F and ATP6V1G2 and ATP6V1B1 and ATP6V1E1 and ATP6V1A and ATP6V1H and ATP6V1C1) or (ATP6V1D and ATP6V1H and ATP6V1F and ATP6V1E1 and ATP6V1G2 and ATP6V1A and ATP6V1C1 and ATP6V1B2) or (ATP6V1D and ATP6V1H and ATP6V1F and ATP6V1B1 and ATP6V1E2 and ATP6V1G3 and ATP6V1A and ATP6V1C1) or (ATP6V1D and ATP6V1F and ATP6V1G2 and ATP6V1A and ATP6V1E2 and ATP6V1H and ATP6V1C1 and ATP6V1B2) or (ATP6V1D and ATP6V1H and ATP6V1F and ATP6V1C2 and ATP6V1B1 and ATP6V1E2 and ATP6V1G3 and ATP6V1A) or (ATP6V1D and ATP6V1H and ATP6V1F and ATP6V1G3 and ATP6V1B1 and ATP6V1E2 and ATP6V1A and ATP6V1C1) or (ATP6V1D and ATP6V1F and ATP6V1A and ATP6V1E2 and ATP6V1H and ATP6V1G3 and ATP6V1C1 and ATP6V1B2) or (ATP6V1D and ATP6V1F and ATP6V1G2 and ATP6V1C1 and ATP6V1B1 and ATP6V1A and ATP6V1E2 and ATP6V1H) or (ATP6V1D and ATP6V1H and ATP6V1F and ATP6V1E1 and ATP6V1C2 and ATP6V1B1 and ATP6V1A and ATP6V1G3) or (ATP6V1D and ATP6V1H and ATP6V1F and ATP6V1E1 and ATP6V1B1 and ATP6V1A and ATP6V1G1 and ATP6V1C1) or (ATP6V1D and ATP6V1H and ATP6V1F and ATP6V1E1 and ATP6V1A and ATP6V1G3 and ATP6V1C1 and ATP6V1B2) or (ATP6V1D and ATP6V1F and ATP6V1H and ATP6V1E1 and ATP6V1C2 and ATP6V1B1 and ATP6V1A and ATP6V1G1) or (ATP6V1D and ATP6V1F and ATP6V1B1 and ATP6V1A and ATP6V1E2 and ATP6V1H and ATP6V1G3 and ATP6V1C1) or (ATP6V1D and ATP6V1F and ATP6V1C2 and ATP6V1B1 and ATP6V1A and ATP6V1E2 and ATP6V1H and ATP6V1G3) or (ATP6V1D and ATP6V1H and ATP6V1F and ATP6V1G3 and ATP6V1E1 and ATP6V1C1 and ATP6V1B1 and ATP6V1A) or (ATP6V1D and ATP6V1F and ATP6V1G2 and ATP6V1B1 and ATP6V1E1 and ATP6V1C1 and ATP6V1A and ATP6V1H) or (ATP6V1D and ATP6V1H and ATP6V1F and ATP6V1G2 and ATP6V1E1 and ATP6V1C2 and ATP6V1A and ATP6V1B2) or (ATP6V1D and ATP6V1F and ATP6V1B1 and ATP6V1G3 and ATP6V1H and ATP6V1E1 and ATP6V1C1 and ATP6V1A))
   Evidence: PMID 10224039, 12628346

21. Choline Phosphate Intracellular Transport
   Choline Phosphate [cytosol] ⇌ Choline Phosphate [lysosome]
   Note: unknown mechanism for transport - no strong evidence to indicate further lysosomal or golgi metabolism NJ

22. Transport of Coenzyme A (Diffusion), Lysosomal
   Coenzyme A [cytosol] ⇌ Coenzyme A [lysosome]
   Evidence: PMID 6313022

23. Chondroitin Sulfate A Transport, Extracellular to Lysosome
   Chondroitin Sulfate A (GalNac4S-Glca) Proteoglycan [extracellular space] → Chondroitin Sulfate A (GalNac4S-Glca) Proteoglycan [lysosome]

24. Chondroitin Sulfate B Transport, Extracellular to Lysosome
   Chondroitin Sulfate B / Dermatan Sulfate (Idoa2S-GalNac4S) Proteoglycan [extracellular space] → Chondroitin Sulfate B / Dermatan Sulfate (Idoa2S-GalNac4S) Proteoglycan [lysosome]

25. Chondroitin Sulfate C Transport, Extracellular to Lysosome
   Chondroitin Sulfate C (GalNac6S-Glca) Proteoglycan [extracellular space] → Chondroitin Sulfate C (GalNac6S-Glca) Proteoglycan [lysosome]

26. Chondroitin Sulfate D Transport, Extracellular to Lysosome
   Chondroitin Sulfate D (GlcNac6S-Glca2S) Proteoglycan [extracellular space] → Chondroitin Sulfate D (GlcNac6S-Glca2S) Proteoglycan [lysosome]

27. Chondroitin Sulfate E Transport, Extracellular to Lysosome
   Chondroitin Sulfate E (GalNac4,6Dis-Glca) Proteoglycan [extracellular space] → Chondroitin Sulfate E (GalNac4,6Dis-Glca) Proteoglycan [lysosome]

28. Cytidine Faciliated Transport from Lysosome
   Cytidine [lysosome] ⇌ Cytidine [cytosol]
   Genes: SLC29A3
   Evidence: PMID 12838422, 15701636, 2925670

29. D-Alanine Transport via Proton Symport, Lysosomal
   Proton [lysosome] + D-Alanine [lysosome] ⇌ Proton [cytosol] + D-Alanine [cytosol]
   Genes: SLC36A1
   Evidence: PMID 11390972, 11959859

30. Dihydrofolate Reversible Lysosomal Transport
   7,8-Dihydrofolate [cytosol] ⇌ 7,8-Dihydrofolate [lysosome]
   Evidence: PMID 11375437

31. Digalside Hs Intracellular Transport
   Digalactosylceramide [cytosol] ⇌ Digalactosylceramide [lysosome]
   Note: unknown mechanism for transport - however must get to other intracellular compartments (e.g. lysosome for degradation) NJ

32. Transport of Dephospho Coenzyme A   via Diffusion, Lysosomal
   Dephospho Coenzyme A [lysosome] ⇌ Dephospho Coenzyme A [cytosol]
   Evidence: PMID 6313022

33. Formaldehyde Transport via Diffusion, Lysosomal
   Formaldehyde [lysosome] ⇌ Formaldehyde [cytosol]

34. L-Fucose Efflux from Lysosome
   L-Fucose [lysosome] → L-Fucose [cytosol]
   Evidence: PMID 1751541, 8993166

35. Transport of Galactosyl Glucosyl Ceramide
   Galactosyl Glucosyl Ceramide [cytosol] ⇌ Galactosyl Glucosyl Ceramide [lysosome]
   Note: unknown mechanism for transport - however must get to other intracellular compartments (e.g. lysosome for degradation) NJ

Subsystem: Transport, lysosomal